Pathway: CTP biosynthesis via de novo pathway
Organism: Shewanella sp. (strain MR-4)

Class: Pyrimidine metabolism

Sub-pathway: UDP from UMP (UMPK route)
Step 1 of 1: Uridylate kinase, gene pyrH (Shewmr4_2639), UniProt Q0HGV7, EC 2.7.4.22
  UMP + ATP = UDP + ADP [RHEA:24400]
  Regulation: Allosterically activated by GTP. Inhibited by UTP.
  Location: Cytoplasm
  Evidence for the pathway: by sequence model

Sub-pathway: CTP from UDP
Step 2 of 2: CTP synthase, gene pyrG (Shewmr4_1114), UniProt Q0HL73, EC 6.3.4.2
  UTP + L-glutamine + ATP + H2O = CTP + L-glutamate + ADP + phosphate + 2 H(+) [RHEA:26426]
  L-glutamine + H2O = L-glutamate + NH4(+) [RHEA:15889]
  UTP + NH4(+) + ATP = CTP + ADP + phosphate + 2 H(+) [RHEA:16597]
  Regulation: Allosterically activated by GTP, when glutamine is the substrate; GTP has no effect on the reaction when ammonia is the substrate. The allosteric effector GTP functions by stabilizing the protein conformation that binds the tetrahedral intermediate(s) formed during glutamine hydrolysis. Inhibited by the product CTP, via allosteric rather than competitive inhibition.
  Function: Catalyzes the ATP-dependent amination of UTP to CTP with either L-glutamine or ammonia as the source of nitrogen. Regulates intracellular CTP levels through interactions with the four ribonucleotide triphosphates.
  Evidence for the pathway: by sequence model
